# TasA anchoring/assembly protein
KEGG ortholog K19433
Symbol: tapA

Functional classification
* KEGG Orthology (KO) > Not Included in Pathway or Brite > Unclassified: signaling and cellular processes > Cell motility

Genes in model organisms
* Bacillus subtilis subsp. subtilis 168: yqxM

References
* Romero D et al. An accessory protein required for anchoring and assembly of amyloid fibres in B. subtilis biofilms. Mol Microbiol 80:1155-68 (2011) doi:10.1111/j.1365-2958.2011.07653.x
